Schematic model of DHAV-1 inhibiting type I interferon signaling by hijacking the SOCS3 protein
DHAV-1 Inhibits Type I Interferon Signaling to Assist Viral Adaption by Increasing the Expression of SOCS3. Jinyan Xie, et al. Front Immunol. 2019;10:731. PMC6465609, F8

Schematic model of DHAV-1 inhibiting type I interferon signaling by hijacking the SOCS3 protein. Overexpression of the SOCS3 protein inhibits the expression of IFNα; in addition, SOCS3 inhibits the expression of the key molecules STAT1 and STAT3 in the downstream JAK-STAT pathway and inhibits the expression of the terminal antiviral protein MX1, ultimately promoting virus replication and indirectly assisting in viral adaptation.

Text mining of the figure suggests these Homo sapiens genes: IFNG, TLR3, STAT3, STAT1, SOCS3, IRF3, MX1, OASL, JAK2
